A biosynthetic gene cluster
Organism: Streptomyces globisporus C-1027 (NCBI taxon 1172567)
Biosynthetic class: NRPS, Type I; PKS
Locus: CP013739.1, positions 20150-92825
Annotation: completeness unknown, quality questionable.

Genes, in cluster order
WQO_33745 (ALU98527.1; 439 aa, + strand): hypothetical protein. predicted role: biosynthetic, additional
WQO_33750 (ALU98419.1; 775 aa, - strand): daunorubicin resistance protein DrrC. predicted role: transport
WQO_33755 (ALU98420.1; 460 aa, - strand): sodium:proton exchanger. predicted role: transport
WQO_33760 (ALU98528.1; 492 aa, - strand): tryptophan halogenase. predicted role: biosynthetic, additional; domains Trp_halogenase
WQO_33765 (ALU98421.1; 355 aa, + strand): glucose-1-phosphate thymidylyltransferase. predicted role: biosynthetic, additional; domains NTP_transf_3
WQO_33770 (ALU98422.1; 128 aa, - strand): hypothetical protein. predicted role: biosynthetic; domains Neocarzinostat
WQO_33775 (ALU98423.1; 410 aa, - strand): dTDP-4-dehydro-6-deoxyglucose aminotransferase. predicted role: biosynthetic, additional; domain order Aminotran_1_2
WQO_33780 (ALU98424.1; 244 aa, - strand): SAM-dependent methyltransferase. predicted role: biosynthetic, additional
WQO_33785 (ALU98425.1; 423 aa, - strand): SAM-dependent methyltransferase
WQO_33790 (ALU98426.1; 385 aa, - strand): epoxide hydrolase. predicted role: biosynthetic, additional; domains PF00561
WQO_33795 (ALU98529.1; 185 aa, - strand): anthranilate synthase subunit II. predicted role: biosynthetic, additional
WQO_33800 (ALU98427.1; 493 aa, - strand): aminodeoxychorismate synthase component I. predicted role: biosynthetic, additional
WQO_33805 (ALU98530.1; 470 aa, - strand): CoF synthetase. predicted role: biosynthetic, additional; domain order AMP-binding
WQO_33810 (ALU98428.1; 223 aa, - strand): NADPH-dependent FMN reductase
WQO_33815 (ALU98429.1; 411 aa, - strand): hypothetical protein. predicted role: biosynthetic, additional
WQO_33820 (ALU98430.1; 192 aa, - strand): dTDP-4-dehydrorhamnose 3,5-epimerase. predicted role: biosynthetic, additional; domains dTDP_sugar_isom
WQO_33825 (ALU98431.1; 451 aa, + strand): FAD-binding monooxygenase. predicted role: biosynthetic, additional
WQO_33830 (ALU98432.1; 459 aa, + strand): hypothetical protein. predicted role: biosynthetic, additional; domains MGT
WQO_33835 (ALU98433.1; 332 aa, + strand): dTDP-glucose 4,6-dehydratase. predicted role: biosynthetic, additional; domain order NAD_binding_4
WQO_33840 (ALU98434.1; 521 aa, + strand): MFS transporter. predicted role: transport
WQO_33845 (ALU98435.1; 436 aa, + strand): phenylacetate--CoA ligase. predicted role: biosynthetic, additional; domain order AMP-binding
WQO_33850 (ALU98436.1; 69 aa, + strand): hypothetical protein
WQO_33855 (ALU98531.1; 507 aa, + strand): Pyoverdin chromophore biosynthetic protein pvcC
WQO_33860 (ALU98437.1; 278 aa, - strand): hydrolase. predicted role: biosynthetic, additional; domains Abhydrolase_6
WQO_33865 (ALU98438.1; 140 aa, - strand): DUF4440 domain-containing protein
WQO_33870 (ALU98439.1; 423 aa, + strand): cinnamoyl-CoA reductase. predicted role: transport
WQO_33875 (ALU98440.1; 459 aa, + strand): hypothetical protein. predicted role: biosynthetic, additional; domain order Condensation_LCL
WQO_33880 (ALU98441.1; 93 aa, + strand): phosphopantetheine-binding protein. predicted role: biosynthetic, additional; domain order PCP
WQO_33885 (ALU98442.1; 537 aa, - strand): tyrosine 2,3-aminomutase
WQO_33890 (ALU98443.1; 871 aa, - strand): hypothetical protein. predicted role: biosynthetic; domain order AMP-binding
WQO_33895 (ALU98444.1; 702 aa, + strand): hypothetical protein. predicted role: biosynthetic, additional
WQO_33900 (ALU98445.1; 333 aa, + strand): methyltransferase. predicted role: biosynthetic, additional
WQO_33905 (ALU98532.1; 413 aa, + strand): cytochrome. predicted role: biosynthetic, additional; domains p450
WQO_33910 (ALU98446.1; 393 aa, - strand): acyl-CoA dehydrogenase. predicted role: biosynthetic, additional; domains Acyl-CoA_dh_N
WQO_33915 (ALU98447.1; 111 aa, + strand): hypothetical protein
WQO_33920 (ALU98448.1; 346 aa, + strand): alkylhydroperoxidase
WQO_33925 (ALU98449.1; 306 aa, - strand): short-chain dehydrogenase. predicted role: biosynthetic, additional; domain order PKS_KR
WQO_33930 (ALU98450.1; 183 aa, - strand): alkylhydroperoxidase
WQO_33935 (ALU98451.1; 212 aa, - strand): hypothetical protein. predicted role: biosynthetic, additional; domain order PCP - PCP
WQO_33940 (ALU98533.1; 411 aa, + strand): DNA-binding protein
WQO_33945 (ALU98452.1; 324 aa, + strand): hypothetical protein
WQO_33950 (ALU98453.1; 267 aa, - strand): wyosine base formation domain-containing protein
WQO_33955 (ALU98454.1; 156 aa, - strand): 4-hydroxybenzoyl-CoA thioesterase
WQO_33960 (ALU98455.1; 551 aa, - strand): glucose-methanol-choline oxidoreductase. predicted role: biosynthetic, additional; domains DAO
WQO_33965 (ALU98456.1; 196 aa, - strand): regulator
WQO_33970 (ALU98457.1; 350 aa, + strand): transcriptional regulator
WQO_33975 (ALU98458.1; 284 aa, + strand): hypothetical protein. predicted role: regulatory
WQO_33980 (ALU98459.1; 449 aa, - strand): cytochrome P450. predicted role: biosynthetic, additional; domains p450
WQO_33985 (ALU98460.1; 182 aa, - strand): flavin reductase. predicted role: biosynthetic, additional
WQO_33990 (ALU98461.1; 1939 aa, - strand): erythronolide synthase. predicted role: biosynthetic; domain order PKS_KS(Enediyne-KS) - PKS_AT - PKS_KR - PKS_DH
WQO_33995 (ALU98462.1; 376 aa, - strand): enediyne biosynthesis protein
WQO_34000 (ALU98463.1; 622 aa, - strand): RNA-binding protein
WQO_34005 (ALU98534.1; 301 aa, - strand): enediyne biosynthesis protein
WQO_34010 (ALU98464.1; 342 aa, - strand): enediyne biosynthesis protein
WQO_34015 (ALU98465.1; 147 aa, - strand): HxlR family transcriptional regulator. predicted role: regulatory
WQO_34020 (ALU98466.1; 187 aa, + strand): hypothetical protein
WQO_34025 (ALU98467.1; 153 aa, + strand): hypothetical protein
WQO_34030 (ALU98468.1; 395 aa, - strand): hypothetical protein

Assembly line
Module Unk01 on WQO_33890 (NRPS type1): adenylation selecting S-beta-tyrosine, R-beta-tyrosine [ATP-PPi exchange assay [PMID 16887797]]

References: PMID 26853480, PMID 16887797

This cluster makes lidamycin (MIBiG BGC0001397).

Compounds
lidamycin: C43H42ClN3O13, 843.2406 Da; SMILES CC1([C@H]([C@H]([C@H]([C@@H](O1)O[C@]23C=CC=C2C#C/C/4=C\C#C[C@H]3OC5=C(C=C(C=C5Cl)[C@H](CC(=O)OC[C@@H]4OC(=O)C6=CC(=CC7=C6NC(=O)C(=C)O7)OC)N)O)O)O)N(C)C)C; bioactivity: antibacterial, cytotoxic; database ids pubchem:9962646